Equation: cycloartenol + S-adenosyl-L-methionine = cyclolaudenol + S-adenosyl-L-homocysteine + H(+)
Participants:
- cycloartenol: CHEBI:17030; formula C30H50O, charge 0; SMILES CC(C)=CCC[C@@H](C)[C@H]1CC[C@@]2(C)[C@@H]3CC[C@H]4C(C)(C)[C@@H](O)CC[C@@]45C[C@@]35CC[C@]12C
- S-adenosyl-L-methionine [S-adenosyl-L-methionine zwitterion]: CHEBI:59789; formula C15H23N6O5S, charge 1; SMILES C[S+](CC[C@H]([NH3+])C(=O)[O-])C[C@H]1O[C@@H](n2cnc3c(N)ncnc32)[C@H](O)[C@@H]1O
- cyclolaudenol: CHEBI:142990; formula C31H52O, charge 0; SMILES C=C(C)[C@@H](C)CC[C@@H](C)[C@H]1CC[C@@]2(C)[C@@H]3CC[C@H]4C(C)(C)[C@@H](O)CC[C@@]45C[C@@]35CC[C@]12C
- S-adenosyl-L-homocysteine [S-adenosyl-L-homocysteine zwitterion]: CHEBI:57856; formula C14H20N6O5S, charge 0; SMILES Nc1ncnc2c1ncn2[C@@H]1O[C@H](CSCC[C@H]([NH3+])C(=O)[O-])[C@@H](O)[C@H]1O
- H(+) [hydron]: CHEBI:15378; formula H, charge 1; SMILES [H+]
Reaction SMILES (left to right): [H][C@@]12CC[C@@]3([H])C(C)(C)[C@@H](O)CC[C@@]34C[C@@]14CC[C@@]1(C)[C@@]2(C)CC[C@]1([H])[C@H](C)CCC=C(C)C.C[S+](CC[C@H]([NH3+])C(=O)[O-])C[C@H]1O[C@@H](N2C=NC3=C2N=CN=C3N)[C@H](O)[C@@H]1O>>[H][C@@]12CC[C@@]3([H])C(C)(C)[C@@H](O)CC[C@@]34C[C@@]14CC[C@@]1(C)[C@@]2(C)CC[C@]1([H])[C@H](C)CC[C@H](C)C(=C)C.NC1=NC=NC2=C1N=CN2[C@@H]1O[C@H](CSCC[C@H]([NH3+])C(=O)[O-])[C@@H](O)[C@H]1O.[H+]
Status: approved, chemically balanced.

Literature: PMID:10882005

Enzyme classification: EC 2.1.1.142, cycloartenol 24-C-methyltransferase
Gene Ontology function: GO:0030796 cycloartenol 24-C-methyltransferase activity
Cross-references: MetaCyc 2.1.1.142-RXN; KEGG R05760
Rhea entry RHEA:13137.
